MNXR206038: reaction in the MetaNetX namespace

Reaction: PMF (MNXM01) [side 1] + Lysyl-Valyl-Tryptophan (MNXM1560673) [side 1] = PMF (MNXM01) [side 2] + Lysyl-Valyl-Tryptophan (MNXM1560673) [side 2]
Mass and charge balanced. Transport between compartments.
Compounds:
- PMF (MNXM01; mnx:PMF), H, charge 1, SMILES [H+]
- Lysyl-Valyl-Tryptophan (MNXM1560673; vmhM:lysvaltrp), C22H34N5O4, charge 1, SMILES CC(C)C(N=C(O)C(N)CCCC[NH3+])C(O)=NC(CC1=CNC2=CC=CC=C12)C(=O)O

The same reaction in each source database:
- VMH LYSVALTRPt: h [extracellular] + Lysyl-Valyl-Tryptophan [extracellular] => h [cytosol] + Lysyl-Valyl-Tryptophan [cytosol]
